The pathway for the biosynthesis of PtdIns(3,5)P2 in yeast
Fab1p Is Essential for PtdIns(3)P 5-Kinase Activity and the Maintenance of Vacuolar Size and Membrane Homeostasis . Jonathan D. Gary, et al. J Cell Biol. 1998 Oct 5;143(1):65-79. PMC2132800, Figure 10

(A) The pathway for the biosynthesis of PtdIns(3,5)P2 in yeast. The Vps15/34p-dependent phosphorylation of PtdIns leads to the production of PtdIns(3)P. A pool of this lipid then either traffics to the lumen of the vacuole for degradation or remains cytoplasmically exposed, serving as a substrate for a second, Fab1p kinase domain-dependent phosphotransfer reaction resulting in the synthesis of PtdIns(3,5)P2. Below the phosphorylated lipid products, roles for these lipids are indicated. PtdIns(3)P is required in anterograde traffic from the Golgi to the vacuole, whereas PtdIns(3,5)P2 may regulate the efflux of vacuolar membrane material. (B) A model for Fab1p-mediated regulation of vacuolar membrane recycling/turnover. Activation of Vps34p by the membrane associated lipid kinase Vps15p, leads to the site-specific synthesis of PtdIns(3)P at the Golgi/endosomal membrane. The production of PtdIns(3)P is not only required for this biosynthetic trafficking route (highlighted by the solid arrows), but also is used by the Fab1p lipid kinase for the synthesis of PtdIns(3,5)P2. A large pool of PtdIns(3)P is turned over in a hydrolase-dependent manner, possibly by being sorted into the inner leaflet of endosomal invaginations which are transported to the lumen of the vacuole and, together with PtdIns(3)P, degraded. A separate pool of PtdIns(3)P must remain in the cytoplasmic membrane leaflet in order to be available to Fab1p. The presence of PtdIns(3,5)P2 may then serve to recruit factors involved in the efflux of membrane to earlier compartments (top, dashed lines) or cause the internalization of vacuolar membrane into the lumen for degradation.

Automatic matches of the figure's words to Homo sapiens gene names (unchecked): SLC6A7, PIK3C3, PIK3R4
